Pathway figure: Molecular mechanisms of T-cell-mediated rejection (TCMR) and antibody-mediated rejection (ABMR)
Paper: Nanomedicine in Organ Transplantation: From Graft Preservation and Repair to Immunomodulation and Monitoring. Leyi Wang, et al. Theranostics. 2026;16(7). PMC12846025, F2
Candidate Homo sapiens genes, from OCR of the figure and alias matching: C4B, C3, TH, CD4

Caption: Molecular mechanisms of T-cell-mediated rejection (TCMR) and antibody-mediated rejection (ABMR). TCMR involves migration of dendritic cells (DCs) to lymph nodes and spleens, where they activate T cells to initiate cellular immune responses against the graft. ABMR is primarily driven by donor-specific antibodies, leading to Fc receptor-mediated engagement and complement pathway activation, which collectively lead to graft endothelial injury. Created with BioRender.com
